Compound: 6-Benzylaminopurine
KEGG compound C11263
Also called: N-Benzyladenine; N6-Benzyladenine

Properties
Formula: C12H11N5
Exact mass: 225.1014
Mol weight: 225.25

Classification
Pesticides > Pesticides > Plant growth regulators > Cytokinins

Cross-references
CAS: 1214-39-7
PubChem: 13440
ChEBI: 29022
KNApSAcK: C00000092
PDB-CCD: EMU[PDBj]
J-GLOBAL: J1.764G
